MNXR151190: reaction in the MetaNetX namespace

Reaction: adenosine 3',5'-bisphosphate + 11-Hydroxyjasmonate sulfate = 3'-phosphoadenylyl sulfate + an 11-hydroxyjasmonate
Not balanced or not checked.
Compounds:
- adenosine 3',5'-bisphosphate (MNXM1103458; chebi:58343), C10H11N5O10P2, charge -4, SMILES NC1=NC=NC2=C1N=CN2[C@@H]1O[C@H](COP(=O)([O-])[O-])[C@@H](OP(=O)([O-])[O-])[C@H]1O
- 11-Hydroxyjasmonate sulfate (MNXM731455; sabiorkM:22979)
- 3'-phosphoadenylyl sulfate (MNXM1104555; chebi:58339), C10H11N5O13P2S, charge -4, SMILES NC1=NC=NC2=C1N=CN2[C@@H]1O[C@H](COP(=O)([O-])OS(=O)(=O)[O-])[C@@H](OP(=O)([O-])[O-])[C@H]1O
- an 11-hydroxyjasmonate (MNXM9669; chebi:136812), C12H17O4, charge -1, SMILES CC(O)/C=C\CC1C(=O)CCC1CC(=O)[O-]
EC numbers: 2.8.2

The same reaction in each source database:
- SABIO-RK 7884: 3'-Phosphoadenylyl sulfate + 11-Hydroxyjasmonate = Adenosine 3',5'-bisphosphate + 11-Hydroxyjasmonate sulfate
